HRG-PLAT-PLG complex
Homo sapiens, CORUM

The affinity of t-PA (PLAT) for plasminogen (PLG) increases in the presence of surface-associated HRGP. This complex may thus play an important role in effecting proteolytic events in nonfibrin-containing microenvironments.

Synonyms: TPA-PLG-HRGP complex
Functions: positive regulation of plasminogen activation
Cell line: in vitro
Purification: affinity chromatography technology; antibody array
Reference: PMID 3160707

Subunits (3):
- PLG (plasminogen): Plasminogen
- PLAT (plasminogen activator, tissue type): Tissue-type plasminogen activator
- HRG (histidine rich glycoprotein): Histidine-rich glycoprotein
